Transcription factor MafF (gene MAFF, UniProt Q9ULX9, HMDBP10749, locus 22q13.1); also called U-Maf, V-maf musculoaponeurotic fibrosarcoma oncogene homolog F

Organism: Homo sapiens
Location: Nucleus
General function: Involved in DNA binding
Specific function: Interacts with the upstream promoter region of the oxytocin receptor gene. May be a transcriptional enhancer in the up-regulation of the oxytocin receptor gene at parturition. Since it lacks a putative transactivation domain, it may behave as a transcriptional repressor when it dimerize among himself. May also serve as a transcriptional activator by dimerizing with other (usually larger) basic-zipper proteins and recruiting them to specific DNA-binding sites. May be involved in the cellular stress response
Domains: bZIP_Maf (PF03131)

Associated metabolites
Oxytocin

Gene Ontology
Component: nucleus; membrane-bounded organelle; intracellular membrane-bounded organelle; organelle
Function: binding; nucleic acid binding; dna binding; sequence-specific dna binding transcription factor activity; sequence-specific dna binding
Process: biological regulation; regulation of biological process; regulation of metabolic process; regulation of transcription, dna-dependent; regulation of transcription; regulation of gene expression; regulation of macromolecule metabolic process

References
PMID 14702039, PMID 15489334, PMID 10591208, PMID 10527846, PMID 11772409, PMID 16549056